Pathway: tetrahydrofolate interconversion
Organism: Psychromonas ingrahamii (strain DSM 17664 / CCUG 51855 / 37)

Class: One-carbon metabolism

Member: Bifunctional protein FolD, gene folD (Ping_1473), UniProt A1SUX5, EC 1.5.1.5, 3.5.4.9
  (6R)-5,10-methylene-5,6,7,8-tetrahydrofolate + NADP(+) = (6R)-5,10-methenyltetrahydrofolate + NADPH [RHEA:22812]
  (6R)-5,10-methenyltetrahydrofolate + H2O = (6R)-10-formyltetrahydrofolate + H(+) [RHEA:23700]
  Evidence for the pathway: by sequence model
Member: Serine hydroxymethyltransferase, gene glyA (Ping_1438), UniProt A1SUU0, EC 2.1.2.1
  (6R)-5,10-methylene-5,6,7,8-tetrahydrofolate + glycine + H2O = (6S)-5,6,7,8-tetrahydrofolate + L-serine [RHEA:15481]
  Cofactors: pyridoxal 5'-phosphate
  Location: Cytoplasm
  Evidence for the pathway: by sequence model
